Lipopolysaccharide metabolism in Escherichia coli O139:H28 (strain E24377A / ETEC)

Class: Bacterial outer membrane biogenesis

Member: Lipopolysaccharide core heptose(II)-phosphate phosphatase, gene ais (EcE24377A_2547), UniProt A7ZP70, EC 3.1.3.-
  Location: Periplasm
  Function: Catalyzes the dephosphorylation of heptose(II) of the outer membrane lipopolysaccharide core.
  Evidence for the pathway: by sequence model
